PPP3CA (protein phosphatase 3, catalytic subunit, alpha isozyme)
Signalling relations curated in SPIKE. Organism: Homo sapiens.

Member of: PPP3 (complex); PPP3 (Calcineurin) (complex)
Upstream: RCAN1 inhibits (-) PPP3CA by physical interaction [Vega 2002, PMID 12063245]
Upstream: MIR499A inhibits (-) PPP3CA by mrna stability [Wang 2011, PMID 21186368]
Upstream: MIR145 inhibits (-) PPP3CA. Luciferase activity assay [Ostenfeld 2010, PMID 19915607]
Upstream: SOD1 activates (+) PPP3CA. Extracted automatically from Kegg XML filespath:hsa05030
Downstream: PPP3CA activates (+) NFATC2 by dephosphorylation [Kondo 2003, PMID 12594826]
Downstream: PPP3CA activates (+) NFATC3 by dephosphorylation [Kondo 2003, PMID 12594826]
Interacts with: CDKN1A [PMID 15890360]; FKBP8 (IP) [PMID 16189514]; CIB1 [PMID 15890360]; BCL2 [PMID 9109491]; SOD1 (IP) [PMID 16189514]; CLMB (Y2H) [PMID 16189514]; MTTP [PMID 17474147]; CASP3 (IP) [PMID 16189514]; PPIA (IP) [PMID 16189514]; MYOZ2 (IP) [PMID 16189514]; PRKCZ (IP) [PMID 16189514]; PPP3R1 (IP) [PMID 15865209, 16189514]; KERA [PMID 8524402]; ABL1 [PMID 17474147]; USP14 [PMID 19896943]; GAB2 [PMID 18586679]; GRB2 (Y2H) [PMID 17145710, 17474147]; FKBP1A (IP) [PMID 16189514]; DTNBP1 (Y2H) [PMID 17043677]